# [protein]-N-tele-phospho-L-histidine phosphohydrolase
KEGG reaction R11259

## Equation
Protein N(tau)-phospho-L-histidine + H2O <=> Protein histidine + Orthophosphate

## Compounds
- H2O (C00001, H2O)
- Orthophosphate (C00009, H3PO4)
- Protein histidine (C00615, C7H8N4O2R2)
- Protein N(tau)-phospho-L-histidine (C04262, C7H9N4O5PR2)

## Substrate-product pairs
- Protein histidine / Protein N(tau)-phospho-L-histidine (RC00760)

## Enzymes
- phosphohistidine phosphatase (EC 3.9.1.3)

## Cross-references
- RHEA: 47963
